Receptor: Ptprz1
Organism: Mus musculus
Protein name: Receptor-type tyrosine-protein phosphatase zeta

Ligands in cell-cell communication lists:
1. Ptn (Pleiotrophin): listed by Baccin 2020, Cain 2020, CellChatDB v2, CellTalkDB, ConnectomeDB2025, Ding 2016, LIANA mouse consensus, NicheNet v1, OmniPath ligrecextra, Skelly 2018, Yuzwa 2016; PTN signalling; secreted signaling; inferred from the human pair; stimulation; GrowthFactor; secreted ligand; curators' verdict: correct; PMID 28356350, 25620911, 31416834, 10212223, 10706604, 16814777, 25644401, 28569747, 16713569
2. Mdk (Midkine): listed by Baccin 2020, Cain 2020, CellChatDB v2, CellTalkDB, ConnectomeDB2025, LIANA mouse consensus, NicheNet v1, OmniPath ligrecextra, Skelly 2018, Yuzwa 2016; MK signalling; secreted signaling; inferred from the human pair; GrowthFactor; secreted ligand; curators' verdict: correct; PMID 28356350, 21185956, 10212223, 16713569
3. Tnc (Tenascin): listed by Baccin 2020, Cain 2020, ConnectomeDB2025, LIANA mouse consensus, OmniPath ligrecextra, Skelly 2018; inferred from the human pair; ecm ligand; curators' verdict: correct; PMID 20689858, 37356715, 11313993
4. Cntn1 (Contactin-1): listed by ConnectomeDB2025, LIANA mouse consensus, NicheNet v1; predicted; PMID 10103110, 20133774, 21969550
5. Vegfa (Vascular endothelial growth factor A, long form): listed by CellTalkDB, ConnectomeDB2025, NicheNet v1; inferred from the human pair; predicted; PMID 26924457, 25644401
6. Hmgb1 (High mobility group protein B1): listed by NicheNet v1, Yuzwa 2016; predicted
7. Il34 (Interleukin-34): listed by ConnectomeDB2025, LIANA mouse consensus; inferred from the human pair; PMID 23744080
8. L1cam (Neural cell adhesion molecule L1): listed by Baccin 2020, LIANA mouse consensus; membrane ligand; curators' verdict: correct; PMID 9117260
9. Ncam1 (Neural cell adhesion molecule 1): listed by Baccin 2020, LIANA mouse consensus; membrane ligand; curators' verdict: correct; PMID 9117260
10. Tnf (Tumor necrosis factor): listed by NicheNet v1, Yuzwa 2016; predicted
11. Fgf2 (Fibroblast growth factor 2): listed by CellTalkDB; PMID 9705269
12. Lgals3 (Galectin-3): listed by NicheNet v1; predicted
13. Tnr (Tenascin-R): listed by ConnectomeDB2025; inferred from the human pair; PMID 37356715